3-deoxy-D-manno-octulosonate biosynthesis in Paraburkholderia xenovorans (strain LB400)

Class: Carbohydrate biosynthesis

Sub-pathway: 3-deoxy-D-manno-octulosonate from D-ribulose 5-phosphate
Step 2 of 3: 2-dehydro-3-deoxyphosphooctonate aldolase, gene kdsA (Bxeno_A2845), UniProt Q13X06, EC 2.5.1.55
  D-arabinose 5-phosphate + phosphoenolpyruvate + H2O = 3-deoxy-alpha-D-manno-2-octulosonate-8-phosphate + phosphate [RHEA:14053]
  Location: Cytoplasm
  Evidence for the pathway: by sequence model
